Text mining of the figure suggests these Homo sapiens genes: TLR4, MT-CO2, IL1B

Caption: Schematic illustration of the proposed mechanism involved in the anti-inflammatory effects of GRb3 in LPS-induced macrophage.
Paper: Anti-Inflammatory Effects of Ginsenoside Rb3 in LPS-Induced Macrophages Through Direct Inhibition of TLR4 Signaling Pathway. Honglin Xu, et al. Front Pharmacol. 2022;13:714554. PMC8987581, F8
Pathway figure: Anti-Inflammatory Effects of Ginsenoside Rb3 in LPS-Induced Macrophages Through Direct Inhibition of TLR4 Signaling Pathway
